Pathway: pentose phosphate pathway
Organism: Shewanella sp. (strain MR-4)

Class: Carbohydrate degradation

Sub-pathway: D-ribose 5-phosphate from D-ribulose 5-phosphate (non-oxidative stage)
Step 1 of 1: Ribose-5-phosphate isomerase A, gene rpiA (Shewmr4_0974), UniProt Q0HLL3, EC 5.3.1.6
  aldehydo-D-ribose 5-phosphate = D-ribulose 5-phosphate [RHEA:14657]
  Function: Catalyzes the reversible conversion of ribose-5-phosphate to ribulose 5-phosphate.
  Evidence for the pathway: by sequence model

Sub-pathway: D-glyceraldehyde 3-phosphate and beta-D-fructose 6-phosphate from D-ribose 5-phosphate and D-xylulose 5-phosphate (non-oxidative stage)
Step 2 of 3: Transaldolase, gene tal (Shewmr4_2967), UniProt Q0HFX9, EC 2.2.1.2
  D-sedoheptulose 7-phosphate + D-glyceraldehyde 3-phosphate = D-erythrose 4-phosphate + beta-D-fructose 6-phosphate [RHEA:17053]
  Location: Cytoplasm
  Function: Transaldolase involved in the non-oxidative phase in the pentose phosphate pathway. Catalyzes the reversible conversion of sedoheptulose-7-phosphate and D-glyceraldehyde 3-phosphate into erythrose-4-phosphate and beta-D-fructose 6-phosphate. Transaldolase is important for the balance of metabolites in the pentose-phosphate pathway.
  Evidence for the pathway: by sequence model
